Anemone blue anthocyanin 2
KEGG compound C12131

Properties:
Formula: C60H63O37
Exact mass: 1375.3048
Mol weight: 1376.12

Classification:
Glycosides > O-glycosides > Anthocyanin glycosides > Glycosylated cyanidin

Cross-references:
PubChem: 14278
ChEBI: 31217
NIKKAJI: J2.780.843C
